Calcrl (MGI:MGI:1926944)
Organism: Mus musculus
Type: Gene Ontology causal activity model

Annotated activities:
- Calcrl has calcitonin gene-related peptide receptor activity [genetic interaction: PMID 8582325]
- Calcrl acts causally upstream of or within positive regulation of smooth muscle cell proliferation [mutant phenotype: PMID 16537897]
- Calcrl acts causally upstream of or within G protein-coupled receptor signaling pathway [author statement supported by traceable reference: PMID 10854696]
- Calcrl acts causally upstream of or within heart development (results in development of heart) [mutant phenotype: PMID 16537897]
- Calcrl acts causally upstream of or within adenylate cyclase-activating G protein-coupled receptor signaling pathway [mutant phenotype: PMID 8582325]
- Calcrl acts causally upstream of or within positive regulation of cell population proliferation [mutant phenotype: PMID 16537897]